Ccnt2: innate immunity interactions
Curated in InnateDB. Organism: Mus musculus.

- Stat4 interacts with Ccnt2 (transcriptional regulation; Ccnt2 dna). chromatin immunoprecipitation array, CD4-positive helper T cell, PMID 19710469